Staphylococcal pathogenicity islands SaPI

Functional roles, each with the reactions it catalyses.

GMP synthase [glutamine-hydrolyzing] (EC 6.3.5.2)
  H2O + ATP + L-Glutamine + XMP => PPi + AMP + L-Glutamate + 2 H+ + GMP (rxn00917)
SSU ribosomal protein S18p
  (nothing) <=> Protein biosynthesis (rxn13782)
Methionine ABC transporter substrate-binding protein
  H2O [inside] + ATP [inside] + D-Methionine [outside] => ADP [inside] + Phosphate [inside] + H+ [inside] + D-Methionine [inside] (rxn05183)
  H2O [inside] + ATP [inside] + L-Methionine [outside] => ADP [inside] + Phosphate [inside] + L-Methionine [inside] + H+ [inside] (rxn05219)
  H2O [inside] + ATP [inside] + L-Methionine S-oxide [outside] => ADP [inside] + Phosphate [inside] + H+ [inside] + L-Methionine S-oxide [inside] (rxn05613)
  H2O [inside] + ATP [inside] + L-methionine R-oxide [outside] => ADP [inside] + Phosphate [inside] + H+ [inside] + L-methionine R-oxide [inside] (rxn05614)

Class: Virulence > Pathogenicity islands